MNXR145737: 2-carboxy-2,5-dihydro-5-oxofuran-2-acetate lyase (decyclizing)

Reaction: 3-carboxy-cis,cis-muconate (MNXM1134) + H(+) (MNXM1) = (R)-2-(carboxymethyl)-5-oxo-2,5-dihydro-2-furoate (MNXM726914)
Mass and charge balanced.
EC numbers: 5.5.1.2 (3-carboxy-cis,cis-muconate cycloisomerase)

The same reaction in each source database:
- KEGG R03307 (2-carboxy-2,5-dihydro-5-oxofuran-2-acetate lyase (decyclizing)): 2-Carboxy-2,5-dihydro-5-oxofuran-2-acetate <=> 3-Carboxy-cis,cis-muconate
- MetaCyc 5.5.1.2-RXN: (2-carboxy-2,5-dihydro-5-oxofuran-2-yl)-acetate <= H+ + 3-carboxy-cis,cis-muconate
- Rhea 23656: 2-(carboxymethyl)-5-oxo-2,5-dihydro-2-furoate = 3-carboxy-cis,cis-muconate + H(+)
- SABIO-RK 3123: 2-Carboxy-2,5-dihydro-5-oxofuran-2-acetate = 3-Carboxy-cis,cis-muconate
- ModelSEED rxn02369 (2-Carboxy-2,5-dihydro-5-oxofuran-2-acetate lyase (decyclizing); 2-carboxy-2,5-dihydro-5-oxofuran-2-acetate lyase (decyclizing); 3-carboxy-cis,cis-muconate cycloisomerase; 3-carboxymuconolactone hydrolase; R03307; beta-carboxymuconate lactonizing enzyme): 4-Carboxymuconolactone = H+ + 3-Carboxy-cis,cis-muconate
